# PREX2
Type: protein
Organism: Homo sapiens
Identifier: Q70Z35
Protein name: Phosphatidylinositol 3,4,5-trisphosphate-dependent Rac exchanger 2 protein

Curated causal relations that act on it:
1. PPP1CA (Serine/threonine-protein phosphatase PP1-alpha catalytic subunit) up-regulates the activity of PREX2 by dephosphorylation at Ser1107 (DTISNRDsYSDCNSN).
  Evidence (PMID 26438819; Homo sapiens, HEK-293 cell): PREX2 is dephosphorylated by PP1α and PP2A.PAK-mediated phosphorylation of PREX2 reduced GEF activity toward Rac1 by inhibiting PREX2 binding to PIP3 and Gβγ.
2. PPP2CA (Serine/threonine-protein phosphatase 2A catalytic subunit alpha isoform) up-regulates the activity of PREX2 by dephosphorylation at Ser1107 (DTISNRDsYSDCNSN).
  Evidence (PMID 26438819; Homo sapiens, HEK-293 cell): PREX2 is dephosphorylated by PP1α and PP2A.PAK-mediated phosphorylation of PREX2 reduced GEF activity toward Rac1 by inhibiting PREX2 binding to PIP3 and Gβγ.
3. PTEN (Phosphatidylinositol 3,4,5-trisphosphate 3-phosphatase and dual-specificity protein phosphatase PTEN) down-regulates the activity of PREX2 by binding.
  Evidence (PMID 25829446; Homo sapiens, HEK-293 cell): Here, we used cell biology, biochemistry, and genetic approaches to show that PTEN suppresses cell movement by blocking PREX2 GEF–catalyzed activation of the GTPase RAC1. PTEN binds PREX2 and directly inhibits GEF activity.
4. PAK1 (Serine/threonine-protein kinase PAK 1) down-regulates the activity of PREX2 by phosphorylation at Ser1107 (DTISNRDsYSDCNSN).
  Evidence (PMID 26438819; Homo sapiens, HEK-293 cell): P21-activated Kinases (PAKs) Mediate the Phosphorylation of PREX2 Protein to Initiate Feedback Inhibition of Rac1 GTPase. PAK-mediated phosphorylation of PREX2 reduced GEF activity toward Rac1 by inhibiting PREX2 binding to PIP3 and Gβγ.
5. PAK2 (Serine/threonine-protein kinase PAK 2) down-regulates the activity of PREX2 by phosphorylation at Ser1107 (DTISNRDsYSDCNSN).
  Evidence (PMID 26438819; Homo sapiens, HEK-293 cell): P21-activated Kinases (PAKs) Mediate the Phosphorylation of PREX2 Protein to Initiate Feedback Inhibition of Rac1 GTPase. PAK-mediated phosphorylation of PREX2 reduced GEF activity toward Rac1 by inhibiting PREX2 binding to PIP3 and Gβγ.